Sertraline
Mus musculus, Comparative Toxicogenomics Database, MeSH D020280

Sertraline results in increased expression of mRNA:
- Cebpa, Fasn, Lpl, Pparg (PMID 39955080)
- Slc6a4 (PMID 34262461)

Sertraline results in decreased expression of protein:
- Pparg, Srebf1 (PMID 39955080)
- Slc6a4 (PMID 18923402)

Sertraline results in decreased phosphorylation of protein:
- Mtor, Rps6kb1 (PMID 33124469)

Sertraline affects the expression of protein:
- Bcl2 (PMID 18403212)

Sertraline results in increased expression of protein:
- Bdnf (PMID 18403212)

Sertraline results in decreased expression of mRNA:
- Srebf1 (PMID 39955080)

Interactions in context:
- [Cannabidiol co-treated with Sertraline] results in decreased expression of CRH mRNA (PMID 34262461)
- DBH protein results in increased susceptibility to Sertraline (PMID 15148402)
- Sertraline inhibits the reaction [Ethanol results in increased activity of [KCNJ3 mRNA co-treated with KCNJ6 mRNA]] (PMID 22164246)
- Sertraline results in decreased activity of [KCNJ3 mRNA co-treated with KCNJ5 mRNA] (PMID 22164246)
- Sertraline results in decreased activity of [KCNJ3 mRNA co-treated with KCNJ6 mRNA] (PMID 22164246)
- VDAC1 protein affects the reaction [Sertraline results in decreased phosphorylation of MTOR protein] (PMID 33124469)
- VDAC1 protein affects the reaction [Sertraline results in decreased phosphorylation of RPS6KB1 protein] (PMID 33124469)
- [Cannabidiol co-treated with Sertraline] results in increased expression of SLC6A4 mRNA (PMID 34262461)

Effects on cell and tissue processes:
- Sertraline affects ATP metabolic process, in Embryo, Mammalian, Fibroblasts (PMID 33124469)
- [Sertraline affects ATP metabolic process] which results in decreased abundance of Adenosine Triphosphate, in Embryo, Mammalian, Fibroblasts (PMID 33124469)
- VDAC1 protein affects the reaction [[Sertraline affects ATP metabolic process] which results in decreased abundance of Adenosine Triphosphate], in Embryo, Mammalian, Fibroblasts (PMID 33124469)
- [Sertraline results in increased autophagy] which results in increased autolysosome, in Embryo, Mammalian, Fibroblasts (PMID 33124469)
- VDAC1 protein affects the reaction [[Sertraline results in increased autophagy] which results in increased autolysosome], in Embryo, Mammalian, Fibroblasts (PMID 33124469)
- Sertraline results in increased autophagy, in Embryo, Mammalian, Fibroblasts (PMID 33124469)
- VDAC1 protein affects the reaction [Sertraline results in increased autophagy], in Embryo, Mammalian, Fibroblasts (PMID 33124469)
- Sertraline results in decreased cell population proliferation, in Embryo, Mammalian, Fibroblasts (PMID 33124469)
- VDAC1 protein affects the reaction [Sertraline results in decreased cell population proliferation], in Embryo, Mammalian, Fibroblasts (PMID 33124469)
- [Cannabidiol co-treated with Sertraline] results in increased negative regulation of behavioral fear response (PMID 34262461)
